Slurp2 (MGI:MGI:1916712)
Organism: Mus musculus
Type: Gene Ontology causal activity model

Annotated activities:
- Slurp2 acts causally upstream of or within keratinocyte proliferation (occurs in autopod skin) [PMID 26967477]